MNXR150115: (3R,6Z,9Z,12Z,15Z,18Z)-3-hydroxytetracosapentaenoyl-CoA hydro-lyase

Reaction: (2E,6Z,9Z,12Z,15Z,18Z)-tetracosahexaenoyl-CoA (MNXM1103767) + H2O (WATER) = (3R)-hydroxy-(6Z,9Z,12Z,15Z,18Z)-tetracosapentaenoyl-CoA (MNXM730603)
Mass and charge balanced.
Compounds:
- (2E,6Z,9Z,12Z,15Z,18Z)-tetracosahexaenoyl-CoA (MNXM1103767; chebi:76364), C45H66N7O17P3S, charge -4, SMILES CCCCC/C=C\C/C=C\C/C=C\C/C=C\C/C=C\CC/C=C/C(=O)SCCNC(=O)CCNC(=O)[C@H](O)C(C)(C)COP(=O)([O-])OP(=O)([O-])OC[C@H]1O[C@@H](N2C=NC3=C2N=CN=C3N)[C@H](O)[C@@H]1OP(=O)([O-])[O-]
- H2O (WATER; mnx:WATER), H2O, charge 0, SMILES [H]O[H]
- (3R)-hydroxy-(6Z,9Z,12Z,15Z,18Z)-tetracosapentaenoyl-CoA (MNXM730603; chebi:233764), C45H68N7O18P3S, charge -4, SMILES CCCCC/C=C\C/C=C\C/C=C\C/C=C\C/C=C\CC[C@@H](O)CC(=O)SCCNC(=O)CCNC(=O)[C@H](O)C(C)(C)COP(=O)([O-])OP(=O)([O-])OC[C@H]1O[C@@H](N2C=NC3=C2N=CN=C3N)[C@H](O)[C@@H]1OP(=O)([O-])[O-]
EC numbers: 4.2.1.119 (enoyl-CoA hydratase 2)

The same reaction in each source database:
- KEGG R07951 ((3R,6Z,9Z,12Z,15Z,18Z)-3-hydroxytetracosapentaenoyl-CoA hydro-lyase): (3R,6Z,9Z,12Z,15Z,18Z)-3-Hydroxytetracosapentaenoyl-CoA <=> (2E,6Z,9Z,12Z,15Z,18Z)-Tetracosahexaenoyl-CoA + H2O
